Relations of Homo sapiens RHBDD1 in Comparative Toxicogenomics Database, through Pathway Commons
This database curates links between chemicals and genes. Its gene-to-gene pairs are inferred by rule, often only because both genes are linked to the same chemical, so the cited papers may not show a direct effect.

RHBDD1 has its state changed by AQP7 [PMID 11972053, 32406909]; AQP9 [PMID 11972053, 19341753, 32406909]; AS3MT [PMID 28537708, 32406909]; CTSL [PMID 23968587, 32406909]; GSTO1 [PMID 16930657, 32406909]; PNP [PMID 12928150, 19248796, 32406909]; SLCO1B1 [PMID 16479312, 32406909].
RHBDD1 is affected by Aflatoxin B2 alpha [PMID 30157460]; Arsenic [PMID 25304211]; CGP 52608 [PMID 28238834]; FR900359 [PMID 37730182]; aflatoxin B1 [PMID 27153756]; aristolochic acid A [PMID 33212167]; arsenite(3-) [PMID 32406909]; azathioprine [PMID 22623647]; benzo[a]pyrene [PMID 19770486, 20064835, 27901495]; bisphenol A [PMID 29275510, 31601247, 33221593]; cisplatin [PMID 27392435]; copper(II) sulfate [PMID 19549813]; cyclosporin A [PMID 20106945, 25562108, 27989131]; dicrotophos [PMID 28302478]; indometacin [PMID 24737281]; methylarsonous acid [PMID 23487506]; methylmercury chloride [PMID 28001369]; paracetamol [PMID 26690555, 29067470]; perfluorononanoic acid [PMID 32588087]; temozolomide [PMID 31758290]; valproic acid [PMID 25979313, 29154799].
RHBDD1 is in a complex with G3BP1; RORA.